Microsomal glutathione S-transferase 3 (gene MGST3, UniProt O14880, HMDBP00814, locus 1q23); also called Microsomal GST-3, Microsomal GST-III

Organism: Homo sapiens
Type: enzyme
EC: 2.5.1.-, 1.11.1.-, 4.4.1.20
Location: Multi-pass membrane protein (Potential); Multi-pass membrane protein (Potential); Endoplasmic reticulum membrane; Microsome membrane
General function: Involved in glutathione transferase activity
Specific function: Also functions as a glutathione peroxidase.
Domains: MAPEG (PF01124)

Reactions:
RX+Glutathione = HX+R-S-glutathione (experimental data)
RX+Glutathione = Halide + R-S-Glutathione (experimental data; R03522)
Naphthalene epoxide + Glutathione = (1R)-Hydroxy-(2R)-glutathionyl-1,2-dihydronaphthalene (experimental data; R07002)
(1S,2R)-Naphthalene 1,2-oxide + Glutathione = (1R)-Glutathionyl-(2R)-hydroxy-1,2-dihydronaphthalene (experimental data; R07003)
(1S,2R)-Naphthalene 1,2-oxide + Glutathione = (1S)-Hydroxy-(2S)-glutathionyl-1,2-dihydronaphthalene (experimental data; R07004)
1-Nitronaphthalene-7,8-oxide + Glutathione = 1-Nitro-7-hydroxy-8-glutathionyl-7,8-dihydronaphthalene (experimental data; R07023)
1-Nitronaphthalene-7,8-oxide + Glutathione = 1-Nitro-7-glutathionyl-8-hydroxy-7,8-dihydronaphthalene (experimental data; R07024)
1-Nitronaphthalene-5,6-oxide + Glutathione = 1-Nitro-5-hydroxy-6-glutathionyl-5,6-dihydronaphthalene (experimental data; R07025)
1-Nitronaphthalene-5,6-oxide + Glutathione = 1-Nitro-5-glutathionyl-6-hydroxy-5,6-dihydronaphthalene (experimental data; R07026)
Bromobenzene-3,4-oxide + Glutathione = 3,4-Dihydro-3-hydroxy-4-S-glutathionyl bromobenzene (experimental data; R07069)
Bromobenzene-2,3-oxide + Glutathione = 2,3-Dihydro-2-S-glutathionyl-3-hydroxy bromobenzene (experimental data; R07070)
Benzo[a]pyrene-4,5-oxide + Glutathione = 4,5-Dihydro-4-hydroxy-5-S-glutathionyl-benzo[a]pyrene (experimental data; R07083)
reaction R07084 (experimental data)
2,2-Dichloroacetaldehyde + Glutathione = S-(2,2-Dichloro-1-hydroxy)ethyl glutathione (experimental data; R07091)
reaction R07092 (experimental data)
reaction R07093 (experimental data)
2-(S-Glutathionyl)acetyl chloride + Glutathione = 2-(S-Glutathionyl)acetyl glutathione + Hydrochloric acid (experimental data; R07094)
reaction R07100 (experimental data)
reaction R07113 (experimental data)
reaction R07116 (experimental data)
reaction R08280 (experimental data)
2,3-Epoxyaflatoxin B1 + Glutathione = Aflatoxin B1exo-8,9-epoxide-GSH (experimental data; R09409)

Pathways:
Chemical carcinogenesis - DNA adducts (map05204); Drug metabolism - cytochrome P450 (map00982); Glutathione metabolism (map00480); Metabolism of xenobiotics by cytochrome P450 (map00980)

Associated metabolites:
Glutathione (PMID 17632548); Sulfate; Water; Hydrochloric acid; Naphthalene epoxide; (1R)-Hydroxy-(2R)-glutathionyl-1,2-dihydronaphthalene; (1S,2R)-Naphthalene 1,2-oxide; (1R)-Glutathionyl-(2R)-hydroxy-1,2-dihydronaphthalene; (1S)-Hydroxy-(2S)-glutathionyl-1,2-dihydronaphthalene; 1-Nitronaphthalene-7,8-oxide; 1-Nitro-7-hydroxy-8-glutathionyl-7,8-dihydronaphthalene; 1-Nitro-7-glutathionyl-8-hydroxy-7,8-dihydronaphthalene; 1-Nitronaphthalene-5,6-oxide; 1-Nitro-5-hydroxy-6-glutathionyl-5,6-dihydronaphthalene; 1-Nitro-5-glutathionyl-6-hydroxy-5,6-dihydronaphthalene; Bromobenzene-3,4-oxide; 3,4-Dihydro-3-hydroxy-4-S-glutathionyl bromobenzene; Bromobenzene-2,3-oxide; 2,3-Dihydro-2-S-glutathionyl-3-hydroxy bromobenzene; Benzo[a]pyrene-4,5-oxide; 4,5-Dihydro-4-hydroxy-5-S-glutathionyl-benzo[a]pyrene; Benzo[a]pyrene-7,8-diol; 7,8-Dihydro-7-hydroxy-8-S-glutathionyl-benzo[a]pyrene; 2,2-Dichloroacetaldehyde; S-(2,2-Dichloro-1-hydroxy)ethyl glutathione; 1,1-Dichloroethylene epoxide; 2-(S-Glutathionyl)acetyl chloride; Chloroacetyl chloride; S-(2-Chloroacetyl)glutathione; 2-(S-Glutathionyl)acetyl glutathione; Trichloroethylene; S-(1,2-Dichlorovinyl)glutathione; 1,2-Dibromoethane; Hydrogen Ion; Glutathione episulfonium ion; Bromide; 2-Bromoacetaldehyde; S-(Formylmethyl)glutathione; Aldophosphamide; 4-Glutathionyl cyclophosphamide; 2,3-Epoxyaflatoxin B1; Aflatoxin B1exo-8,9-epoxide-GSH

Gene Ontology:
Biological process: lipid metabolic process; xenobiotic metabolic process; signal transduction; glutathione biosynthetic process
Cellular component: nuclear envelope; endoplasmic reticulum membrane; integral to membrane
Molecular function: glutathione peroxidase activity; glutathione transferase activity

References:
PMID 14702039, PMID 15489334, PMID 16710414, PMID 9278457